sodium chlorate
Homo sapiens, Comparative Toxicogenomics Database, MeSH C032706

Sodium chlorate results in decreased sulfation of protein:
- CCR2 (PMID 23408426)

Sodium chlorate results in decreased expression of protein:
- KL (PMID 27432882)

Interactions in context:
- sodium chlorate inhibits the reaction [CCL2 protein results in increased activity of CCR2 protein] (PMID 23408426)
- sodium chlorate inhibits the reaction [FGF23 protein results in decreased uptake of Phosphates] (PMID 27432882)
- sodium chlorate inhibits the reaction [SLC5A5 protein results in increased uptake of perrhenate analog] (PMID 12488351)
- sodium chlorate inhibits the reaction [SLC5A5 protein results in increased uptake of Sodium Iodide analog] (PMID 12488351)
- sodium chlorate inhibits the reaction [SLC5A5 protein results in increased uptake of Sodium Pertechnetate Tc 99m] (PMID 12488351)

Effects on cell and tissue processes:
- [sodium chlorate results in decreased expression of KL protein] which results in decreased positive regulation of fibroblast growth factor receptor signaling pathway, in Kidney Tubules, Proximal, Epithelial Cells, Cell Line (PMID 27432882)
- [[sodium chlorate results in decreased expression of KL protein] which results in decreased positive regulation of fibroblast growth factor receptor signaling pathway] inhibits the reaction [FGF23 protein results in decreased uptake of Phosphates], in Kidney Tubules, Proximal, Epithelial Cells, Cell Line (PMID 27432882)
- sodium chlorate results in decreased positive regulation of fibroblast growth factor receptor signaling pathway, in Kidney Tubules, Proximal, Epithelial Cells, Cell Line (PMID 27432882)
- sodium chlorate inhibits the reaction [SERPINC1 protein results in increased positive regulation of lymphocyte chemotaxis], in Lymphocytes (PMID 11801740)
- sodium chlorate inhibits the reaction [SERPINC1 protein results in increased positive regulation of monocyte chemotaxis], in Monocytes (PMID 11801740)
- sodium chlorate results in decreased proteoglycan metabolic process, in Lymphocytes (PMID 11801740)
- sodium chlorate results in decreased proteoglycan metabolic process, in Monocytes (PMID 11801740)
- [sodium chlorate results in decreased proteoglycan metabolic process] which results in decreased sulfation, in Lymphocytes (PMID 11801740)
- [sodium chlorate results in decreased proteoglycan metabolic process] which results in decreased sulfation, in Monocytes (PMID 11801740)
